Vitamin B2 metabolism in Methanosarcina acetivorans C2A
Subsystem of OptFlux repository model iVS941, a genome-scale metabolic model of Methanosarcina acetivorans C2A. It holds 1 reaction and 1 gene.
The model file names no subsystems; reactions are grouped by the subsystem or pathway that their identifiers have in BiGG, VMH, KEGG or MetaCyc, so a group may be only a fragment of its pathway.

1. acid phosphatase FMN
   FMN + H2O → Phosphate + Riboflavin  (cytosol)
   Genes: surE [MA0104]